ARRDC3 (Homo sapiens): relations recorded in Comparative Toxicogenomics Database
Pathway Commons computed the links between genes from records about chemicals. Many just mean that two genes share a chemical or a treatment in the cited papers.

ARRDC3 has its expression controlled by PIK3CA [PMID 20453058].
ARRDC3 is affected by (-)-demecolcine [PMID 23649840]; (-)-epigallocatechin 3-gallate [PMID 22079256]; 17beta-estradiol [PMID 19167446, 31614463]; 2,3,7,8-tetrachlorodibenzodioxine [PMID 29704546]; 2-methylcholine [PMID 21179406]; Arsenic Trioxide [PMID 20458559, 24356939]; CH-223191 [PMID 29704546]; FREE Fe [PMID 20368581]; Iron [PMID 20368581]; acrylamide [PMID 32763439]; aflatoxin B1 [PMID 22100608, 27153756]; all-trans-retinoic acid [PMID 23724009, 33167477]; amosite asbestos [PMID 29626692]; ampicillin [PMID 21632981]; aristolochic acid A [PMID 33212167]; benzo[a]pyrene [PMID 32234424]; bisphenol A [PMID 25181051, 29275510, 30903817, 32145629, 33670352, 36737804]; calcitriol [PMID 21592394]; cannabidiol [PMID 33244087]; carbamazepine [PMID 25979313]; chromium atom [PMID 21437242]; chromium(6+) [PMID 30690063]; cisplatin [PMID 27392435, 27594783]; cobalt dichloride [PMID 19320972]; coumestrol [PMID 19167446].
ARRDC3 is affected by cyclosporin A [PMID 21632981, 25562108]; diazinon [PMID 24356939]; dioxygen [PMID 24236059, 26516004]; diuron [PMID 21551480, 35967413]; doxorubicin [PMID 29803840]; ethanol [PMID 23378141, 28986285]; ethyl methanesulfonate [PMID 23649840]; folic acid [PMID 23378141]; formaldehyde [PMID 20655997, 23416264, 23649840]; indometacin [PMID 16984733]; leflunomide [PMID 28988120]; methyl methanesulfonate [PMID 23649840]; methylisothiazolinone [PMID 31629900]; mono(2-ethylhexyl) phthalate [PMID 24356939]; naphthoquinone [PMID 23811387]; ochratoxin A [PMID 24356939]; paracetamol [PMID 21420995]; perfluorononanoic acid [PMID 32588087]; perfluorooctane-1-sulfonic acid [PMID 32588087]; perfluorooctanoic acid [PMID 36326898]; potassium chromate [PMID 22079256, 22714537]; prednisolone [PMID 24356939]; quercetin [PMID 21632981]; quinolin-8-ol [PMID 21632981]; resorcinol [PMID 22623647].
ARRDC3 is affected by sulindac [PMID 11906190]; testosterone [PMID 21592394]; thimerosal [PMID 27188386]; tris(2-butoxyethyl) phosphate [PMID 29024780]; urethane [PMID 28818685]; valproic acid [PMID 23179753, 24935251, 25979313, 27188386, 28001369, 29154799]; vanadyl sulfate [PMID 16330358]; zoledronic acid [PMID 24714768].